An enzyme

## Reaction
  Hydrolyses glycerol monoesters of long-chain fatty acids

## Reactions in KEGG
  1-Acylglycerol + H2O <=> Glycerol + Fatty acid (R01351)
  2-Acylglycerol + H2O <=> Glycerol + Fatty acid (R01352)

## Pathways
  Glycerolipid metabolism (map00561)
  Metabolic pathways (map01100)

Name of this enzyme: acylglycerol lipase
EC 3.1.1.23
Class: Hydrolases > Acting on ester bonds > Carboxylic-ester hydrolases
Systematic name: glycerol-ester acylhydrolase
Also called: monoacylglycerol lipase; monoacylglycerolipase; monoglyceride lipase; monoglyceride hydrolase; fatty acyl monoester lipase; monoacylglycerol hydrolase; monoglyceridyllipase; monoglyceridase

## Orthologs
  acylglycerol lipase (MGLL, K01054): human MGLL; budding yeast YJU3; Arabidopsis AT1G11090, AT1G18360, AT1G73480
  abhydrolase domain-containing protein 12 (ABHD12, K13704): human ABHD12
  abhydrolase domain-containing protein 6 (ABHD6, K13700): human ABHD6
  acylglycerol lipase (MGL2, K28801)
  abhydrolase domain-containing protein 16A (ABHD16A, K25824): human ABHD16A

## History
  EC 3.1.1.23 created 1972

## References
  Mentlein R et al. Simultaneous purification and comparative characterization of six serine hydrolases from rat liver microsomes. Arch Biochem Biophys 200:547-59 (1980) PMID:6776896
  Pope JL et al. A study of a monoglyceride-hydrolyzing enzyme of intestinal mucosa. J Biol Chem 241:2306-10 (1966) PMID:5916497
